Metabolic effects of agro-infiltration on N. benthamiana accessions
Metabolic effects of agro-infiltration on N. benthamiana accessions. Margit Drapal, et al. Transgenic Res. 2021;30(3):303-315. PMC8080481, F2

Pathway display of metabolites detected in N. benthamiana leaf tissue. Metabolites are colour coded depending on detection (grey), below the limit of detection or not present in the samples (white) and significantly different between any or all four accessions (green)
